Ligand: wingless-type MMTV integration site family, member 16 (WNT16)
Organism: Homo sapiens

Receptors in cell-cell communication lists:
1. FZD 1-10: listed by Kirouac 2010